Reaction: NAD+ + D-Altritol <-> NADH + H+ + D-Psicose (SABIO-RK)

Ovis aries: L-iditol 2-dehydrogenase (EC 1.1.1.14), SORD (P07846). Source: Substrate specificity of sheep liver sorbitol dehydrogenase (PMID 9461546).
  - D-Altritol + NAD+ => H+ + NADH + D-Psicose; tissue liver; pH 7.4, 23.5 °C; kcat 0.25 s^-1, concentration(NAD+) 0.001 M, Km(D-Altritol) 0.137 M, kcat/Km(D-Altritol) 1800 M^-1 s^-1, concentration(D-Altritol) 0.027 to 0.685 M
  - D-Altritol + NAD+ => H+ + NADH + D-Psicose; tissue liver; pH 9.9, 23.5 °C; Km(D-Altritol) 0.051 M, concentration(NAD+) 0.001 M, kcat/Km(D-Altritol) 1.6e+04 M^-1 s^-1, kcat 0.83 s^-1